Reaction class: C1b-C2b:*-*:C5a+C6a-C2y+C6a; C5a-C2y:*-*:C1b+C2b+O5a-C2b+C2x+O7x; C6a-C7x:O6a+*-*+O7x:C2b+O6a-C2x+O6a; O5a-O7x:*-C7x:C5a-C2y
KEGG reaction class RC01018 (atom-type changes at the reaction centre, the different atoms and the matched atoms)

Substrate-product pairs:
2-Maleylacetate / cis-4-Carboxymethylenebut-2-en-4-olide
2-Maleylacetate / trans-4-Carboxymethylenebut-2-en-4-olide

Reactions:
cis-4-Carboxymethylenebut-2-en-4-olide + H2O <=> 2-Maleylacetate (R03893)
trans-4-Carboxymethylenebut-2-en-4-olide + H2O <=> 2-Maleylacetate (R06838)

Pathways:
Chlorocyclohexane and chlorobenzene degradation (rn00361)
Microbial metabolism in diverse environments (rn01120)

Orthologs:
carboxymethylenebutenolidase [EC:3.1.1.45] (K01061)
